D-alanine biosynthesis in Acidithiobacillus ferrooxidans (strain ATCC 23270 / DSM 14882 / CIP 104768 / NCIMB 8455) (Ferrobacillus ferrooxidans (strain ATCC 23270))

Class: Amino-acid biosynthesis

Sub-pathway: D-alanine from L-alanine
Step 1 of 1: Alanine racemase, gene alr (AFE_2818), UniProt B7J911, EC 5.1.1.1
  L-alanine = D-alanine [RHEA:20249]
  Cofactors: pyridoxal 5'-phosphate
  Function: Catalyzes the interconversion of L-alanine and D-alanine. May also act on other amino acids.
  Evidence for the pathway: by sequence model
